MDPiHP proposed in vivo metabolic pathway
Comprehensive metabolic profiling of the new designer stimulant MDPiHP—in vitro and in vivo identification of potential biomarkers for detection in human samples. Aurora Balloni, et al. Anal Bioanal Chem. 2026 Mar 12;418(9). PMC13079469, F2

MDPiHP proposed in vivo metabolic pathway. The structures of M4 and M10 incorporate aromatic substituents OR1 and OR2, with the constraint that either R1 = CH3 and R2 = H, or R1 = H and R2 = CH3
